MNXR147580: Acyl-CoA:2-acyl-sn-glycerol-3-phosphate O-acyltransferase

Reaction: 1,2-diacyl-sn-glycerol 3-phosphate + CoA = Acyl-CoA + 2-Acyl-sn-glycerol 3-phosphate
Not balanced or not checked.
Compounds:
- 1,2-diacyl-sn-glycerol 3-phosphate (MNXM1107828; seedM:cpd11422), C5H5O8P*2, charge -2, SMILES [*]C(=O)OCC(COP(=O)([O-])[O-])OC([*])=O
- CoA (MNXM727276; chebi:57287), C21H32N7O16P3S, charge -4, SMILES CC(C)(COP(=O)([O-])OP(=O)([O-])OC[C@H]1O[C@@H](N2C=NC3=C2N=CN=C3N)[C@H](O)[C@@H]1OP(=O)([O-])[O-])[C@@H](O)C(=O)NCCC(=O)NCCS
- Acyl-CoA (MNXM729261; seedM:cpd11611), C22H31N7O17P3S*, charge -4, SMILES [*]C(=O)SCCNC(=O)CCNC(=O)[C@H](O)C(C)(C)COP(=O)([O-])OP(=O)([O-])OC[C@H]1O[C@@H](N2C=NC3=C(N)N=CN=C32)[C@H](O)[C@@H]1OP(=O)([O-])[O-]
- 2-Acyl-sn-glycerol 3-phosphate (MNXM729350; seedM:cpd12439), C4H6O7P*, charge -2, SMILES [*]C(=O)O[C@H](CO)COP(=O)([O-])[O-]
EC numbers: 2.3.1.52 (2-acylglycerol-3-phosphate O-acyltransferase)

The same reaction in each source database:
- ModelSEED rxn06141 (Acyl-CoA:2-acyl-sn-glycerol-3-phosphate O-acyltransferase; R02242): Acyl-CoA + 2-Acyl-sn-glycerol 3-phosphate = CoA + 1,2-diacyl-sn-glycerol 3-phosphate
